Phosphoenol-4-deoxy-3-tetrulosonate
KEGG compound C04309

Properties
* Formula: C4H7O7P
* Exact mass: 197.9929
* Mol weight: 198.0679

Reactions
* 3-Phospho-D-erythronate <=> Phosphoenol-4-deoxy-3-tetrulosonate + H2O (R04206, EC 4.2.1.11)

Cross-references
* PubChem: 6967
* ChEBI: 8146
* NIKKAJI: J2.749.659H
